bmi1b (ZFIN:ZDB-GENE-040116-4)
Organism: Danio rerio
Type: Gene Ontology causal activity model

Annotated activities:
- bmi1b acts causally upstream of or within cerebellum development [PMID 23023333]